Ortholog: transient receptor potential cation channel subfamily V member 4
KEGG ortholog K04973
Symbol: TRPV4

Pathways:
  Cellular senescence (map04218)
  Inflammatory mediator regulation of TRP channels (map04750)
  Fluid shear stress and atherosclerosis (map05418)

Diseases:
  Charcot-Marie-Tooth disease (H00264)
  Brachyolmia (H00522)
  Scapuloperoneal spinal muscular atrophy (H00524)
  Distal hereditary motor neuropathies (H00856)
  Avascular necrosis of femoral head (H01529)
  Familial digital arthropathy-brachydactyly (H02062)
  Parastremmatic dwarfism (H02183)
  Metatropic dysplasia (H02184)
  Spondylometaphyseal dysplasia (H02185)
  Spondyloepiphyseal dysplasia, Maroteaux type (H02186)
  TRPV4 related disorder (H03133)

Functional classification:
  KEGG Orthology (KO) > Brite Hierarchies > Protein families: signaling and cellular processes > Ion channels
  Ion channels > Voltage-gated cation channels > Transient receptor potential channel (TRP)

Genes in model organisms:
  Homo sapiens (human): TRPV4
  Mus musculus (house mouse): Trpv4
  Rattus norvegicus (rat): Trpv4
  Danio rerio (zebrafish): trpv4

Cross-references:
  GO: 0005262
  TC: 1.A.4.2.5

References:
  Liedtke W et al. Vanilloid receptor-related osmotically activated channel (VR-OAC), a candidate vertebrate osmoreceptor. Cell 103:525-35 (2000) doi:10.1016/S0092-8674(00)00143-4
